Organism: Homo sapiens
Category: Metabolite Pathway / Drug Action

## Steps
1. Adenosine triphosphate => Adenosine monophosphate + Pyrophosphate

## Regulation
Inhibition (-): Bacterial Ribosome (rplS) [Cytoplasm]; Oxytetracycline [Cytoplasm]; Oxytetracycline inhibits Bacterial Ribosome

## Linked pathways
Oxytetracycline inhibits Bacterial Ribosome

## Proteins
Bacterial Ribosome (rplS, P0A7K6)

## Metabolites
Adenosine monophosphate; Adenosine triphosphate; Oxytetracycline; Pyrophosphate

## Summary
Oxytetracycline, the second of the tetracyclines discovered, is a broad-spectrum antibiotic. Oxytetracycline is lipophilic and easily passes through cell membranes or enters bacterial cells via membrane porin channels. Once inside the cell, it binds to the bacterial 30S ribosomal subunit and prevents aminoacyl tRNA from binding to the A site of the ribosome-RNA complex; binding inhibition likely occurs through steric hindrance. The overall effect is inhibition of bacterial protein synthesis and hence growth.

Pathway: Oxytetracycline Action Pathway (SMP0000293, PW000361)